# nucleoside-phosphate kinase
EC 2.7.4.4
Class: Transferases > Transferring phosphorus-containing groups > Phosphotransferases with a phosphate group as acceptor
Systematic name: ATP:nucleoside-phosphate phosphotransferase
Also called: NMP-kinase

[Reaction]
ATP + nucleoside phosphate = ADP + nucleoside diphosphate

[Reactions in KEGG]
ATP + UMP <=> ADP + UDP (R00158)
ATP + Nucleoside phosphate <=> ADP + NDP (R00334)
ATP + dUMP <=> ADP + dUDP (R02098)

[Substrates]
ATP; nucleoside phosphate

[Products]
ADP; nucleoside diphosphate

[Comment]
Many nucleotides can act as acceptors; other nucleoside triphosphates can act instead of ATP.

[History]
EC 2.7.4.4 created 1961

[References]
AYENGAR P et al. Transphosphorylations between nucleoside phosphates. Biochim Biophys Acta 21:86-91 (1956) PMID:13363863
HEPPEL LA et al. Nucleoside monophosphate kinases. II. Transphosphorylation betweeen adenosine monophosphate and nucleoside triphosphates. Biochim Biophys Acta 32:422-30 (1959) PMID:14401179
LIEBERMAN I et al. Enzymatic synthesis of nucleoside diphosphates and triphosphates. J Biol Chem 215:429-40 (1955) PMID:14392176
Noda L. Nucleoside triphosphate-nucleoside monophosphokinases. In: Boyer PD, Lardy H, Myrback K (eds). The Enzymes. 2nd ed. Vol. 6. New York: Academic Press; 1962. p. 139-149.
